Text mining of the figure suggests these Homo sapiens genes: ACSL1, ADH4, PRM1, PROK2

Caption: Proposed model of ethanol repression in K. phaffii. Cell surface sensor proteins KpWsc1 and KpWsc3, interacting with KpRom2, sense the extracellular concentration of methanol and transmit a signal to the intranuclear transcription factors (TFs), Mit1, Prm1, and Mxr1, via an uncharacterized signaling pathway, activating TFs that regulate the expression of methanol-inducible genes (left, broken arrows),,,. The expression of methanol-inducible genes is repressed when methanol and ethanol are both present (ethanol repression). Acetyl-CoA, a downstream metabolite of ethanol, synthesized by the gene products of KpADH2, KpALD4, KpACS1 and KpACS2 (right, bold gray arrows) regulates ethanol repression in a manner distinct from the Wsc proteins-mediated expression of methanol-inducible genes. Acetyl-CoA may be utilized for acetylation of histones or other TFs that repress the expression of methanol-inducible genes (middle, solid thin arrows). KpAcs1 may supply acetyl-CoA to these proteins through interaction with the N-terminal region. In addition, Mxr1 is inactivated by phosphorylation at S215 through an unknown ethanol-sensing pathway. Thus, acetyl-CoA synthesis and Mxr1 regulate ethanol repression in a synergistic manner.
Paper: Ethanol represses the expression of methanol-inducible genes via acetyl-CoA synthesis in the yeast Komagataella phaffii. Shin Ohsawa, et al. Sci Rep. 2018;8:18051. PMC6303403, Figure 1
Pathway figure: Proposed model of ethanol repression in K
